PCOLCE2: pathway-derived functional interactions
Reactome functional interaction network. Organism: Homo sapiens.

PCOLCE2 acts on [activation] BMP1, COL11A1, COL11A2, COL1A1, COL1A2, COL24A1, COL27A1, COL2A1, COL3A1, COL5A1, COL5A2, COL5A3, TLL1.